EC 1.1.1.263, 1,5-anhydro-D-fructose reductase (SABIO-RK enzyme)
Other names: 1,5-anhydro-D-glucitol:NADP+ oxidoreductase
Class: Oxidoreductases > Acting on the CH-OH group of donors > With NAD(+) or NADP(+) as acceptor

Reactions measured:
- NADP+ + 1,5-Anhydro-D-glucitol <-> H+ + NADPH + 1,5-Anhydro-D-fructose
- NADPH + 1,5-Anhydro-D-fructose <-> NADP+ + 1,5-Anhydro-D-glucitol
- H+ + NADPH + 9,10-Phenanthroquinone <-> NADP+ + Phenanthrene-9,10-diol
- NADH + H+ + 9,10-Phenanthroquinone <-> NAD+ + Phenanthrene-9,10-diol